A compound

## Properties
  Formula: C17H21N5O6
  Exact mass: 391.1492
  Mol weight: 391.38

## Reactions
  S-Adenosyl-L-methionine + 8-Amino-8-demethylriboflavin <=> S-Adenosyl-L-homocysteine + this compound (R11779, EC 2.1.1.343)
  S-Adenosyl-L-methionine + this compound <=> S-Adenosyl-L-homocysteine + Roseoflavin (R11780, EC 2.1.1.343)

## Pathways
  Biosynthesis of various antibiotics (map00998)
  Metabolic pathways (map01100)
  Biosynthesis of secondary metabolites (map01110)

## Modules
  Roseoflavin biosynthesis, FMN => roseoflavin (M00890)

This compound is 8-Demethyl-8-(methylamino)riboflavin.
KEGG compound C21648

## Cross-references
  PubChem: 350078225
